SARS-CoV-2 S to lectin pathway of complement cascade
KEGG network element N01312, Homo sapiens
Type: Pathogen

Definition:
S -> (MBL2+MASP1/2)

Steps:
1. S activates (MBL2+MASP1/2) (MBL2+(MASP1, MASP2)).

Perturbants:
K24152 (S)  S; SARS coronavirus spike glycoprotein

Genes:
MBL2; mannose binding lectin 2 (GeneID 4153)
MASP1; mannan binding lectin serine peptidase 1 (GeneID 5648)
MASP2; mannan binding lectin serine peptidase 2 (GeneID 10747)

Network maps:
Complement cascade (nt06513)
SARS coronavirus 2 (SARS-CoV-2) (nt06171)

Pathways:
Coronavirus disease - COVID-19 (hsa05171)

Diseases:
COVID-19 (H02398)

References:
Noris M et al. The case of complement activation in COVID-19 multiorgan impact. Kidney Int 98:314-322 (2020) doi:10.1016/j.kint.2020.05.013
Jodele S and Kohl J. Tackling COVID-19 infection through complement-targeted immunotherapy. Br J Pharmacol 178:2832-2848 (2021) doi:10.1111/bph.15187
Chauhan AJ et al. COVID-19: A collision of complement, coagulation and inflammatory pathways. J Thromb Haemost 18:2110-2117 (2020) doi:10.1111/jth.14981
